Kinetic measurements of one enzymatic reaction
Vibrio vulnificus: carboxynorspermidine decarboxylase (EC 4.1.1.96), nspC (Q8D8D2). Source: An alternative polyamine biosynthetic pathway is widespread in bacteria and essential for biofilm formation in Vibrio cholerae (PMID 19196710).
  - forward direction; cofactor Pyridoxal phosphate; rate law Michaelis-Menten; recombinant; pH 8, 37 °C; concentration(unknown compound) 2e-07 M, kcat/Km(Carboxyspermidine) 3200 M^-1 s^-1, Km(Carboxyspermidine) 0.001 ± 0.0001 M, kcat 3.2 ± 1 s^-1, concentration(Pyridoxal phosphate) 5e-05 M, concentration(Carboxyspermidine) 0.0003 to 0.003 M

Reaction: Carboxyspermidine <-> CO2 + Spermidine (SABIO-RK)